# Seminal fluid
Organism: Homo sapiens
Source: Vesiclepedia, tissue

Members (417):
1. ACE, ACLY, ACO1, ACP3, ACTA2, ACTB, ACTBL2, ACTN4, ACTR2, ACTR3, ADAM7, ADGRG2, ADH5, AHCY, AK1, AKAP7, AKR1A1, AKR1B1, AKR7A2, ALAD, ALDH1A1, ALDH1A3, ALDH7A1, ALDH9A1, ALDOA, ALDOC, ALOX15B, ANO7, ANPEP, ANXA1, ANXA11, ANXA2, ANXA3, ANXA4, ANXA5, ANXA6, ANXA7, AOX1, AP1S1, APEH, APRT, AQP5, ARF3, ARHGAP1, ARPC4, ARVCF, ASRGL1, ATAD5, ATP13A2, ATP1B3
2. ATP6V0A1, ATP6V0D1, ATP6V1A, ATP6V1B1, ATP6V1E1, ATP9A, AZGP1, AZU1, BAIAP2L1, BASP1, BCL9, BLMH, BLVRB, BROX, BSG, BSPH1, C11orf54, CA2, CA4, CACNA2D1, CALM1, CALM2, CALM3, CAMP, CAP1, CAPG, CAPN1, CAPNS1, CAPS, CAPZB, CBR1, CBR3, CCT3, CCT7, CD38, CD47, CD59, CD63, CD81, CD9, CDC42, CFL1, CHMP1B, CHMP2A, CHMP2B, CHMP3, CHMP4A, CHMP4B, CHMP5, CKB
3. CLIC1, CLTC, CLU, CMPK1, CNDP2, CNP, CPE, CPM, CPNE3, CRK, CRYAB, CRYM, CSNK2B, CST3, CSTB, CTSG, CUTA, CYB561, CYB5R2, DBI, DCD, DCTN2, DCXR, DDAH1, DDT, DNAJC5, DOP1B, DPP4, DPYSL3, DYNLL1, DYNLL2, DYNLRB2, EDIL3, EEF1A1, ELANE, ELSPBP1, ENO1, EPHX2, ESD, EZR, FAM177A1, FASN, FBN3, FBP1, FDPS, FLOT1, FLOT2, FN1, FOLH1, FTH1
4. FTL, GAPDH, GATA5, GDI1, GDI2, GGCT, GGT1, GLIPR2, GLO1, GMPPA, GMPPB, GMPR, GNA11, GNAI2, GNAI3, GNAS, GNB1, GNB2, GNMT, GOT1, GP2, GPD1L, GPI, GSN, GSR, GSS, GSTA2, GSTM3, GSTO1, GSTP1, GSTT1, GUCY1B1, H2AC12, H2AC15, H2AC4, H2BC11, H3C11, H4C4, HEBP1, HEBP2, HINT1, HK1, HSP90AA1, HSP90AB1, HSPA1A, HSPA1B, HSPA2, HSPA5, HSPA6, HSPA8
5. HSPB1, IDH1, IMPA1, IMPDH2, ISOC1, ITFG1, KLK3, KRAS, LAMP1, LAMP2, LAP3, LCN2, LCP1, LDHA, LDHB, LDHC, LGALS3, LHPP, LPL, LRRC57, LSM2, LTF, MAP6, MARCKS, MAT2A, MDH1, MFGE8, MGAM, MIF, MME, MPO, MTPN, MYL12B, MYL6, MYO1C, MYOF, NAPA, NAXD, NDRG1, NHERF1, NIBAN1, NIBAN2, NIPSNAP3A, NIT2, NME1, NPC2, NPEPPS, NT5E, OLFM4, OTUB1
6. PACSIN2, PAFAH1B2, PARK7, PATE1, PCBD1, PDCD10, PDCD6, PDIA3, PDX1, PEBP1, PEPD, PFDN1, PFN1, PFN2, PGAM2, PGC, PGD, PGK1, PGK2, PGLS, PGM1, PHGDH, PIP, PITPNA, PKM, PLA2G2A, PLIN3, PLPP1, PLXNB2, PNP, PPCS, PPFIA1, PPIA, PPP1R7, PPP2CB, PRDX1, PRDX2, PRDX5, PRDX6, PRKAR1A, PRKAR2A, PRSS8, PSAT1, PSMA2, PSMA3, PSMA4, PSMA5, PSMA6, PSMA7, PSMB1
7. PSMB3, PSMB4, PSMB5, PSMB6, PSMD6, PSMD7, PTGDS, PTGR1, PYGB, QDPR, RAB10, RAB13, RAB14, RAB18, RAB1B, RAB25, RAB27A, RAB27B, RAB2A, RAB33B, RAB3A, RAB3B, RAB3D, RAB5A, RAB5B, RAB5C, RAB6A, RAB6B, RAB7A, RAB8A, RAB8B, RALA, RALB, RAP1A, RAP1B, RHOA, RIDA, RPL31, RPS3, RUVBL1, RUVBL2, S100A10, S100A11, S100A8, S100A9, SCAMP2, SCARB2, SDCBP, SELENBP1, SEMG1
8. SERPINA3, SERPINA5, SERPINB5, SERPINB6, SFN, SH3BGRL, SLC15A2, SLC26A2, SLC2A14, SLC2A5, SLC44A2, SLC44A4, SLC5A1, SMS, SNAP23, SORD, SPINT1, SPR, STOM, STXBP2, SVIP, SYT7, TALDO1, TARS1, TBCA, TGM4, TIMP1, TKT, TMED10, TMEM63A, TMPRSS2, TOLLIP, TOM1L2, TPI1, TPT1, TRAF6, TSN, TSPAN1, TSPAN6, TSPAN8, TTC38, TUBA4A, TUBB4B, TXNDC17, UBA1, UBB, UBC, UBE2V1, UGDH, UGP2
9. VAMP1, VAMP8, VAT1, VCP, VPS37C, WDR6, WFDC8, XPNPEP1, YWHAB, YWHAE, YWHAG, YWHAH, YWHAQ, YWHAZ, ZCWPW1, ZG16B, ZNF391